Organism: Bacillus subtilis 168
Source: SubtiWiki functional category

Genes and their functions:
- bofA (BSU_00230): control of sigma-K activation
   product: inhibitor of spoIVFB metalloprotease
   localization: integral mother cell membrane protein [PMID 30403663, 11959848]
- bofC (BSU_27750): control of processing of pro-sigK by spoIVFB
   product: forespore regulator of the sigma-K checkpoint
- bsrA (BSU_misc_RNA_41): antagonist of sigA
   product: 6S RNA
   reaction: binds to RNA polymerase in sigA-dependent manner to repress transcription from a subgroup of promoters [PMID 16336121]
- bsrB (BSU_misc_RNA_32): antagonist of sigA
   product: 6S RNA
   reaction: binds to RNA polymerase in sigA-dependent manner to repress transcription from a subgroup of promoters [PMID 16336121]
- csfB (BSU_00240): control of sigG and sigE activity
   product: inhibitor of sigG and sigE
   reaction: inhibitor of sigG and sigE [PMID 29526435, 17921305, 19497328]
   cofactors: Zn2+ [PMID 29526435]
   localization: forespore and mother cell [PMID 25835496]
- ctpB (BSU_35240): control of sigK activation
   product: carboxy-terminal processing serine protease, cleaves spoIVFA
   reaction: The enzyme shows specific recognition of a C-terminal tripeptide, Xaa-Yaa-Zaa, in which Xaa is preferably Ala or Leu, Yaa is preferably Ala or Tyr, and Zaa is preferably Ala, but then cleaves at a variable distance from the C-terminus. A typical cleavage is -Ala-Ala-|-Arg-Ala-Ala-Lys-Glu-Asn-Tyr-Ala-Leu-Ala-Ala (according to UniProt)
   effectors: substrate binding of CtpB induces opening of the PDZ gate and protease activation [PMID 24243021]; ctpB acts in concert with a second signaling protease, spoIVB [PMID 24243021]
   localization: intracellular space between the mother cell and the forespore [PMID 24243021]
- ecsA (BSU_10040): regulation of the secretion apparatus and of intra-membrane proteolysis
   product: ABC transporter (ATP-binding protein)
   localization: membrane associated (via ecsB) [PMID 10092453]
- ecsB (BSU_10050): regulation of the secretion apparatus and of intra-membrane proteolysis
   product: ABC transporter ( membrane protein)
   localization: cell membrane (according to UniProt)
- fin (BSU_00540): control of sporulation
   product: feedback inhibitor of sigF activity
   reaction: binding of Fin to the ß' subunit of RNA polymerase prevents binding of sigF, and thus sigF-dependent transcription [PMID 28598017]
   localization: localizes diffusely within the forespore compartment of sporangia at both early and late stages of sporulation, cytosolic protein [PMID 21037003]
- flgM (BSU_35430): control of sigD activity
   product: anti-sigD
   localization: secreted and extracellularly degraded by the proteases epr and wprA [PMID 25313396]; secretion of FlgM requires the fliF/fliG basal body proteins, the flagellar type III export apparatus components fliO, fliP, fliQ, fliR, flhA, and flhB, and the substrate specificity switch regulator fliK [PMID 25313396]
- prsW (BSU_22940): control of SigW activity
   product: protease
   localization: membrane [PMID 17020587]
- rasP (BSU_16560): control of cell division, and sigV and sigW activity
   product: intramembrane protease
   reaction: cleaves ftsL, rsiV and rsiW; cleaves signal peptides after release of the secreted proteins [PMID 21810987]
   localization: cell membrane [PMID 18763711]
- rsbP (BSU_34110): control of sigB activity
   product: protein serine phosphatase, energy PP2C
   EC: 3.1.3.3
   reaction: dephosphorylation of rsbV in response to red light, this results in sigB activation [PMID 19948797]; H2O + O-phospho-L(or D)-serine => L(or D)-serine + phosphate (according to UniProt)
   effectors: activity is stimulated upon interaction of the rsbP oligomer with RsbQ [PMID 21980452]
- rsbQ (BSU_34100): control of sigB activity in response to plant metabolites
   product: butenolide hydrolase
- rsbR (BSU_04670): control of sigB activity
   product: activator of RsbT kinase activity, stressosome sensor protein
   reaction: positive regulator of ytvA-dependent light activation of the sigB stress response [PMID 22287516]; phosphorylated rsbR activates the kinase activity of rsbT [PMID 23320651]
   modification: phosphorylation on Thr-171 and Thr-205 by rsbT [PMID 21362065]
- rsbRB (BSU_13200): control of sigB activity
   product: RsbR paralog
   reaction: negative regulator of ytvA-dependent light activation of the sigB stress response [PMID 22287516]
   modification: phosphorylation on Thr-186 and probably also on Thr-220 by rsbT [PMID 21362065]
- rsbRC (BSU_19450): control of SigB activity
   product: RsbR paralog
   modification: phosphorylation on Thr-186 by rsbT [PMID 21362065]
- rsbRD (BSU_24760): control of sigB activity
   product: rsbR paralog
   modification: phosphorylation on Thr-181 by rsbT [PMID 21362065]
- rsbS (BSU_04680): control of sigB activity
   product: scaffold protein of the stressosome, anti-rsbT
   modification: phosphorylation on Ser-59 by rsbT [PMID 17218307], dephosphorylation by rsbX [PMID 21362065]
- rsbT (BSU_04690): control of sigB activity
   product: PP2C activator, protein serine kinase
   reaction: phosphorylation of rsbR, rsbRB, rsbRC, and rsbRD [PMID 21362065]; activation of rsbU phosphatase activity [PMID 40478890]; ATP + L-seryl-[protein] => ADP + H+ + O-phospho-L-seryl-[protein] (according to UniProt); ATP + L-threonyl-[protein] => ADP + H+ + O-phospho-L-threonyl-[protein] (according to UniProt)
   effectors: phosphorylated rsbR activates the kinase activity of rsbT [PMID 23320651]; activity is stimulated by light in a ytvA-dependent manner [PMID 23416074]
- rsbU (BSU_04700): control of SigB activity
   product: protein serine phosphatase, environmental PP2C
   EC: 3.1.3.3
   reaction: O-phospho-L(or D)-serine + H2O => L(or D)-serine + phosphate (according to UniProt)
   cofactors: Mn2+ [PMID 38405867]; Mg2+ [PMID 38405867]
- rsbV (BSU_04710): control of SigB activity
   product: anti-anti-sigB
   modification: phosphorylation on Ser-52 AND Ser-56 by rsbW [PMID 17218307], [PMID 17726680]
- rsbW (BSU_04720): control of SigB activity
   product: anti-sigma factor, protein serine kinase
   reaction: phosphorylation of rsbV; negative regulator (by binding) of sigB; ATP + L-seryl-[protein] => ADP + H+ + O-phospho-L-seryl-[protein] (according to UniProt); ATP + L-threonyl-[protein] => ADP + H+ + O-phospho-L-threonyl-[protein] (according to UniProt)
- rsbX (BSU_04740): control of SigB activity
   product: protein serine phosphatase, feedback PP2C
   EC: 3.1.3.3
   reaction: dephosphorylation of rsbR-P [PMID 15466036] and rsbS-S59-P [PMID 8824586, 21362065]; H2O + O-phospho-L-(or D)serine => L-(or D)serine + phosphate (according to UniProt)
- rsfA (BSU_37620): control of expression of sigF-dependent genes
   product: regulator of sigF activity
   localization: forespore (according to Swiss-Prot)
- rsgI (BSU_13460): control of sigI activity
   product: anti-sigma factor
   reaction: anti-sigma factor for sigI [PMID 17185538]; autocatalytic site-1 cleavage on the extracytoplasmic side of the membrane [PMID 37756332]
   localization: membrane [PMID 17185538]
- rsiO (BSU_33250): control of Sig(sigO-rsoA) activity
   product: anti-Sig(sigO-rsoA)
   localization: cell membrane [PMID 26651345]
- rsiV (BSU_27130): control of sigV activity
   product: anti-sigma factor to sigV
   reaction: binds and thus inactivates sigV
   effectors: RsiV directly binds lysozyme [PMID 25275625]; upon exposure to lysozyme, the extracellular domain of rsiV is cleaved off by sipS and SipT (between A66 and M67), subsequently the N-terminal part of the protein is subject to intramemrane proteolysis by rasP [PMID 29358498, 25275625, 23687273]
   localization: membrane [PMID 23687273]
- rsiW (BSU_01740): control of sigW activity
   product: anti-sigW
   effectors: degraded by rasP and prsW under conditions of alkali shock or in the presence of antimicrobial peptides, respectively. This results in the release of sigW
   localization: cell membrane (according to UniProt)
- rsiX (BSU_23090): control of sigX activity
   product: anti-sigX
   localization: cell membrane (according to UniProt)
- spoIIAA (BSU_23470): control of sigF activity
   product: anti-anti-sigF
   modification: phosphorylation on (Ser-58 OR Ser-59) by spoIIAB[PMID 17218307], [PMID 16493705]
- spoIIAB (BSU_23460): control of sigF activity; phosphorylation and inactivation of spoIIAA
   product: anti-sigma factor, protein serine kinase
   reaction: phosphorylation of spoIIAA; negative regulator (by binding) of sigF; ATP + L-seryl-[protein] => ADP + H+ + O-phospho-L-seryl-[protein] (according to UniProt); ATP + L-threonyl-[protein] => ADP + H+ + O-phospho-L-threonyl-[protein] (according to UniProt)
- spoIIE (BSU_00640): control of sigF activity, required for normal formation of the asymmetric septum
   product: protein serine phosphatase, septum-associated PP2C
   EC: 3.1.3.16
   reaction: dephosphorylation of spoIIAA (according to UniProt); stabilization of ftsZ oligomers [PMID 28358838]; required for the localization of ftsA-ftsZ on the mother cell side of the invaginating sporulation septa [PMID 34018921]
   cofactors: Mn 2+ [PMID 28358838]
   effectors: degraded by ftsH, oligomerization and polar localization protect SpoIIE from degradation [PMID 26465112]
   localization: forespore face of the polar septum [PMID 25101664]; cell membrane [PMID 28358838]; at the side of asymmetric septum formation [PMID 38705388]; localizes to the polar cell division sites where it causes ftsZ to relocate from mid-cell to form polar Z-rings; forespore  [PMID 26465112]; localizes to the cell poles (via divIVA) [PMID 37790399, 26465112]; proper localization in the engulfing membrane of the foreshore and stability depend on spoIIQ [PMID 38904397, 26929302]
- spoIIGA (BSU_15310): maturation of sigE
   product: Pro-sigE protease
   effectors: spoIIGA protease activity is stimulated by the interaction with spoIIR in the intermembrane space between the forespore and the mother cell [PMID 22111992]
   localization: cell membrane (according to UniProt)
- spoIIIAA (BSU_24430): activation of sigG
   product: AAA protease
   localization: membrane protein [PMID 18485064]
- spoIIR (BSU_36970): control of sigE activation
   product: morphological chekcpoint for sigE processing
   reaction: interacts with and activates the pro-sigE protease spoIIGA in the intermembrane space between the forespore and the mother cell [PMID 22111992]
   modification: likely acylated on Thr-27 [PMID 22111992]
   localization: localizes initially to the forespore septal membrane (in a spoIIGA-dependent manner), is then exported to the intermembrane space between the forespore and the mother cell [PMID 22111992]
- spoIVB (BSU_24230): control of sigK activation
   product: serine protease
   reaction: Self-cleaves 52-Val-|-Asn-53, 62-Ala-|-Phe-63 and 74-Val-|-Thr-75 at the N-terminus of SpoIVB (according to UniProt)
   localization: secreted from the forespore to the intracellular space between the mother cell and the forespore [PMID 24243021]
- spoIVCA (BSU_25770): excision of the Skin element, creation of the sigK gene
   product: site-specific DNA recombinase
- spoIVFA (BSU_27980): control of sigK activation
   product: inhibitor of spoIVFB metalloprotease
   localization: integral mother cell membrane protein [PMID 24243021, 11959848]
- spoIVFB (BSU_27970): processing of pro-sigma-K to active sigK
   product: intramembrane metalloprotease
   reaction: processing of pro-sigma-K to active sigK [PMID 19805276]
   cofactors: Zn2+ [PMID 35007155]
   effectors: ATP regulates substrate access to the active site and renders cleavage sensitive to the cellular energy level [PMID 19805276]; spoIVFB is kept inactive by the interaction with spoIVFA and bofA [PMID 35471152, 15087499]
   localization: mother cell integral membrane protein [PMID 24243021, 11959848]
- swrB (BSU_16480): control of sigD activity
   localization: membrane-proximal (Spotty) [PMID 16479537]; membrane [PMID 26244495]; localizes as puncta at the membrane in numbers fewer than that of flagellar basal bodies [PMID 34124944]
- yetI (BSU_07170): possible stressosome protein
   product: split paralog of rsbR with yezB
- yezB (BSU_07180): possible stressosome protein
   product: split paralog of rsbR (with yetI)
   modification: phosphorylated on Ser/ Thr by prkC, dephosphorylated by prpC  [PMID 19246764]
- yhdK (BSU_09500): control of sigM activity
   product: anti-sigM protein
   localization: cell membrane [PMID 14993308]
- yhdL (BSU_09510): control of sigM activity
   product: anti-sigM protein
   localization: cell membrane [PMID 14993308]
   essential: yes
- ylaD (BSU_14740): control of sigma factor ylaC
   product: anti-Sigma (ylaC)
   localization: cell membrane (according to UniProt)
- ysdB (BSU_28830): survival of heat stress
   localization: integral membrane protein [PMID 16816000]
- ytvA (BSU_30340): control of sigB activity
   product: blue light receptor, flavoprotein
   reaction: mediates light-dependent stimulation of rsbT kinase activity [PMID 23416074]
   cofactors: FMN
   effectors: ytvA-dependent light activation of the sigB stress response is positively and negatively regulated by rsbR and rsbRB, respectively [PMID 22287516]
- yxlC (BSU_38690): control of sigY activity
   product: putative anti-sigY protein
   localization: cell membrane (according to UniProt)
   essential: yes
- yxlD (BSU_38680): negative regulation of sigY-directed transcription of the sigY operon

Category: Control of sigma factors

Parent categories: Information processing > Regulation of gene expression > Sigma factors and their control
